Organism: Shewanella baltica (strain OS155 / ATCC BAA-1091)

Sub-pathway: succinate from succinyl-CoA (ligase route)
Step 1 of 1: Succinate--CoA ligase [ADP-forming] subunit beta, gene sucC (Sbal_2513), UniProt A3D5J3, EC 6.2.1.5
  succinyl-CoA + ADP + phosphate => succinate + ATP + CoA [RHEA:17661]
  succinyl-CoA + GDP + phosphate => GTP + succinate + CoA [RHEA:22120]
  Cofactors: Mg(2+)
  Evidence for the pathway: by sequence model

Pathway: tricarboxylic acid cycle (carbohydrate metabolism) in Shewanella baltica (strain OS155 / ATCC BAA-1091).
